paeonol
Rattus norvegicus, Comparative Toxicogenomics Database, MeSH C013638

Paeonol results in increased expression of mRNA:
- Hes1, Hey1, Klf4, Myocd, Notch1 (PMID 31307187)

Paeonol results in decreased activity of protein:
- Maoa, Maob (PMID 15120460)

Paeonol results in increased cleavage of protein:
- Notch1 (PMID 31307187)

Interactions in context:
- [paeonol co-treated with icariin co-treated with nobiletin co-treated with Ginsenosides co-treated with astragaloside A] results in decreased expression of AKT1 mRNA (PMID 32344236)
- [paeonol co-treated with icariin co-treated with nobiletin co-treated with Ginsenosides co-treated with astragaloside A] results in decreased expression of and results in decreased phosphorylation of AKT1 protein (PMID 32344236)
- paeonol inhibits the reaction [Epirubicin results in increased phosphorylation of AKT1 protein] (PMID 29505745)
- paeonol inhibits the reaction [Epirubicin results in decreased expression of ATG5 protein] (PMID 29505745)
- [Doxorubicin co-treated with paeonol] results in increased expression of BCL2 mRNA (PMID 31307187)
- paeonol inhibits the reaction [Epirubicin results in decreased expression of BECN1 protein] (PMID 29505745)
- paeonol inhibits the reaction [Indomethacin results in increased expression of CASP3 mRNA] (PMID 30580614)
- paeonol inhibits the reaction [Doxorubicin results in increased expression of CCN2 mRNA] (PMID 31307187)
- [paeonol co-treated with icariin co-treated with nobiletin co-treated with Ginsenosides co-treated with astragaloside A] results in decreased expression of and results in decreased phosphorylation of EGFR protein (PMID 32344236)
- [paeonol co-treated with icariin co-treated with nobiletin co-treated with Ginsenosides co-treated with astragaloside A] results in decreased expression of EGFR mRNA (PMID 32344236)
- paeonol inhibits the reaction [Doxorubicin results in increased expression of FN1 mRNA] (PMID 31307187)
- paeonol affects the reaction [Doxorubicin affects the expression of HEY1 mRNA] (PMID 31307187)
- paeonol inhibits the reaction [Indomethacin results in decreased expression of HMOX1 mRNA] (PMID 30580614)
- [paeonol co-treated with icariin co-treated with nobiletin co-treated with Ginsenosides co-treated with astragaloside A] results in decreased secretion of IL1B protein (PMID 32344236)
- paeonol inhibits the reaction [Indomethacin results in increased expression of IL1B mRNA] (PMID 30580614)
- [paeonol co-treated with icariin co-treated with nobiletin co-treated with Ginsenosides co-treated with astragaloside A] results in decreased secretion of IL6 protein (PMID 32344236)
- paeonol inhibits the reaction [Doxorubicin results in decreased expression of KLF4 mRNA] (PMID 31307187)
- paeonol inhibits the reaction [Epirubicin results in decreased expression of MIR1 mRNA] (PMID 29505745)
- [paeonol co-treated with icariin co-treated with nobiletin co-treated with Ginsenosides co-treated with astragaloside A] affects the secretion of MMP9 protein (PMID 32344236)
- [paeonol co-treated with icariin co-treated with nobiletin co-treated with Ginsenosides co-treated with astragaloside A] results in decreased expression of and results in decreased phosphorylation of MTOR protein (PMID 32344236)
- [paeonol co-treated with icariin co-treated with nobiletin co-treated with Ginsenosides co-treated with astragaloside A] results in decreased expression of MTOR mRNA (PMID 32344236)
- paeonol inhibits the reaction [Epirubicin results in increased phosphorylation of MTOR protein] (PMID 29505745)
- [paeonol co-treated with icariin co-treated with nobiletin co-treated with Ginsenosides co-treated with astragaloside A] results in decreased expression of MUC5AC mRNA (PMID 32344236)
- [paeonol co-treated with icariin co-treated with nobiletin co-treated with Ginsenosides co-treated with astragaloside A] results in decreased secretion of MUC5AC protein (PMID 32344236)
- [paeonol co-treated with icariin co-treated with nobiletin co-treated with Ginsenosides co-treated with astragaloside A] results in decreased expression of MUC5B mRNA (PMID 32344236)
- paeonol inhibits the reaction [Doxorubicin results in increased expression of MYH7 mRNA] (PMID 31307187)
- paeonol affects the reaction [Doxorubicin results in decreased expression of MYOCD mRNA] (PMID 31307187)
- paeonol inhibits the reaction [Epirubicin results in decreased expression of and results in increased phosphorylation of NFKBIA protein] (PMID 29505745)
- paeonol affects the reaction [Doxorubicin results in decreased expression of NOTCH1 mRNA] (PMID 31307187)
- paeonol inhibits the reaction [Indomethacin results in decreased expression of NQO1 protein] (PMID 30580614)
- paeonol inhibits the reaction [Epirubicin results in increased phosphorylation of RELA protein] (PMID 29505745)
- paeonol inhibits the reaction [Indomethacin results in increased expression of RELA mRNA] (PMID 30580614)
- paeonol inhibits the reaction [Epirubicin results in increased expression of SQSTM1 protein] (PMID 29505745)
- paeonol inhibits the reaction [Doxorubicin results in increased expression of TGFB1 mRNA] (PMID 31307187)
- [paeonol co-treated with icariin co-treated with nobiletin co-treated with Ginsenosides co-treated with astragaloside A] affects the secretion of TIMP1 protein (PMID 32344236)
- [paeonol co-treated with icariin co-treated with nobiletin co-treated with Ginsenosides co-treated with astragaloside A] results in decreased secretion of TNF protein (PMID 32344236)

Effects on cell and tissue processes:
- paeonol inhibits the reaction [Epirubicin results in increased apoptotic process], in Myocytes, Cardiac, Cell Line (PMID 29505745)
- paeonol inhibits the reaction [Epirubicin results in decreased autophagosome assembly], in Myocytes, Cardiac, Cell Line (PMID 29505745)
- paeonol inhibits the reaction [Doxorubicin results in decreased cellular metabolic process], in Heart, Myoblasts, Cell Line (PMID 31307187)
- paeonol inhibits the reaction [Doxorubicin results in increased collagen biosynthetic process], in Heart, Myoblasts, Cell Line (PMID 31307187)
- paeonol affects the reaction [Doxorubicin results in increased cysteine-type endopeptidase activity], in Heart, Myoblasts, Cell Line (PMID 31307187)
- paeonol inhibits the reaction [[Indomethacin affects glutathione metabolic process] which results in decreased abundance of Glutathione], in Gastric Mucosa (PMID 30580614)
- paeonol inhibits the reaction [Indomethacin results in increased inflammatory response], in Gastric Mucosa (PMID 30580614)
- paeonol inhibits the reaction [[Indomethacin affects lipid catabolic process] which results in increased abundance of Malondialdehyde], in Gastric Mucosa (PMID 30580614)
- [paeonol co-treated with icariin co-treated with nobiletin co-treated with Ginsenosides co-treated with astragaloside A] results in decreased mucus secretion, in Bronchi, Goblet Cells (PMID 32344236)
- paeonol inhibits the reaction [Indomethacin results in decreased superoxide dismutase activity], in Gastric Mucosa (PMID 30580614)
